Text mining of the figure suggests these Homo sapiens genes: WLS, CYLD, CTNNB1, RAC1, TAB2, BCL9, NLK, LEF1, MYC

Caption: The effect of TCM monomers, formulations and small-molecule inhibitors on the Wnt/β-catenin signaling pathway. TCM monomers, formulations and small-molecule inhibitors have the effect on the Wnt/β-catenin signaling pathway by regulating different targets. (The figure was created by Figdraw, https://www.figdraw.com/static/index.html#/)
Paper: The Wnt/β-catenin signaling pathway in colorectal cancer: mechanism and intervention of traditional Chinese medicine and chemical compound. Sha Zeng, et al. Front Pharmacol. 2025;16(NA). PMC12041774, F6
Pathway figure: Effect of TCM monomers, formulations and small-molecule inhibitors on the Wnt/Beta-catenin signaling pathway
